Reaction: UDPglucuronate beta-D-glucuronosyltransferase(acceptor-unspecific)
KEGG reaction R02358

## Equation
Estrone + UDP-glucuronate <=> Estrone glucuronide + UDP

## Compounds
* UDP (C00015, C9H14N2O12P2)
* UDP-glucuronate (C00167, C15H22N2O18P2)
* Estrone (C00468, C18H22O2)
* Estrone glucuronide (C11133, C24H30O8)

## Substrate-product pairs
* UDP / UDP-glucuronate (RC00005)
* Estrone / Estrone glucuronide (RC00171)

## Pathways
* Steroid hormone biosynthesis (map00140)

## Enzymes
* glucuronosyltransferase (EC 2.4.1.17)

## Orthologs
* glucuronosyltransferase (UGT, K00699): human UGT2B11, UGT2A1, UGT2B28, UGT1A10, UGT1A8, UGT1A7, UGT1A6, UGT1A5, UGT1A9, UGT1A4, UGT1A1, UGT1A3, UGT2A2, UGT2B4, UGT2B7, UGT2B10, UGT2B15, UGT2B17, UGT2A3
